Curated chemical-gene interactions, Comparative Toxicogenomics Database
Organism: organism not stated

The compound results in decreased activity of protein:
- MAOA, TPH1 (PMID 7931246)
- TOP1, TOP2 (PMID 8600349)

Compound: 3-amino-1,4-dimethyl-5H-pyrido(4,3-b)indole (MeSH C019132)
